CD226 (CD226 molecule)
Signalling relations curated in SPIKE. Organism: Homo sapiens.

Interacts with: FYN (IP) [PMID 16713569]